Polythiazide
KEGG compound C07766

Properties:
Formula: C11H13ClF3N3O4S3
Exact mass: 438.9709
Mol weight: 439.89

Comment:
Same as: D00657

Cross-references:
CAS: 346-18-9
PubChem: 9968
NIKKAJI: J2.035D
